Trim33: innate immunity interactions
Curated in InnateDB. Organism: Mus musculus.

- Cdkn2b interacts with Trim33 (physical association; Cdkn2b dna). chromatin immunoprecipitation assay, lymphocyte, bone marrow cell line, PMID 21474105
- Gata1 interacts with Trim33 (physical association). chromatin immunoprecipitation assay, erythroid progenitor cell, erythroleukemia cell line, PMID 21474105
- Gata2 interacts with Trim33 (physical association; Gata2 dna). chromatin immunoprecipitation assay, lymphocyte, bone marrow cell line, PMID 21474105
- Sfpi1 interacts with Trim33 (physical association). anti bait coimmunoprecipitation, lymphocyte, bone marrow cell line, PMID 21474105; affinity chromatography technology, PMID 21474105
- Tal1 interacts with Trim33 (physical association). anti bait coimmunoprecipitation, lymphocyte, bone marrow cell line, PMID 21474105; affinity chromatography technology, PMID 21474105
- Trim33 interacts with Fcgr2b (physical association; Fcgr2b dna). chromatin immunoprecipitation assay, hematopoietic stem cell, bone marrow, PMID 21474105
- Trim33 interacts with Id1 (physical association; Id1 dna). chromatin immunoprecipitation assay, hematopoietic stem cell, bone marrow, PMID 21474105
- Trim33 interacts with Kcnh6 (physical association; Kcnh6 dna). chromatin immunoprecipitation assay, hematopoietic stem cell, bone marrow, PMID 21474105